Pathway figure: Gonadotropin-releasing hormone (GnRH) signaling pathway containing genes that are represented in the Partial Correlation Information Theory (PCIT) network “growth at the onset of puberty”
Paper: A systems biology approach using metabolomic data reveals genes and pathways interacting to modulate divergent growth in cattle. Philipp Widmann, et al. BMC Genomics. 2013;14:798-798. PMC3840609, Figure 5
Possible Homo sapiens genes, matched automatically to the figure's text: CA1, MMP2, CDC42, BTC, EGFR, DGKH

Caption: Gonadotropin-releasing hormone (GnRH) signaling pathway containing genes that are represented in the Partial Correlation Information Theory (PCIT) network “growth at the onset of puberty”. DAVID analysis indicating a nominally significant enrichment of genes from the GnRH signaling pathway that are associated with key- or supportive phenotypes for growth at the onset of puberty. Pathway components that are encoded by genes included in the PCIT network are colored in orange. Purple dots highlight betacellulin (BTC) and diacylglycerol kinase eta (DGKH), which were identified as major hubs in the growth network (Table ). Arrows indicate molecular interactions or relations, dotted arrows indicate indirect effects. Graph adapted from the Kyoto Encyclopedia of Genes and Genomes (KEGG) (http://www.genome.jp/kegg-bin/show_pathway?hsa04912, accessed: 06/20/2013).
